Carbaryl
Oncorhynchus mykiss, Comparative Toxicogenomics Database, MeSH D012721

Carbaryl results in decreased expression of:
- CHRM1 (PMID 9827057)
